Curated chemical-gene interactions, Comparative Toxicogenomics Database
Organism: Mus musculus

Effects on cell and tissue processes:
- [Cannabidiol affects gamma-aminobutyric acid metabolic process] which results in increased abundance of the compound, in Eye (PMID 30550613)
- [[Cannabidiol affects lipid metabolic process] which affects gamma-aminobutyric acid metabolic process] which results in increased abundance of the compound, in Eye (PMID 30550613)
- [Cannabidiol affects lipid metabolic process] which results in increased abundance of the compound, in Eye (PMID 30550613)

Compound: GABA-palmitamide (MeSH C046381)
